Protein: HDAC4 (histone deacetylase 4)
Species: Homo sapiens
Database: PhosphoSitePlus regulatory sites
Protein type: DEACETYLASE; Deacetylase; EC 3.5.1.98; Hydrolase; Nuclear receptor co-regulator; SUMO LIGASE
UniProt: P56524

Modified sites with a known effect (11):
- S210 phosphorylation: YGKTQHSsLDQSSPP | process: transcription, altered | PMID 17179159
- S246 phosphorylation: FPLRKTAsEPNLKLR | function: protein degradation; protein stabilization; molecular association, regulation; intracellular localization; activity, inhibited | process: cell cycle regulation; carcinogenesis, induced; apoptosis, inhibited; transcription, induced; transcription, altered | protein binding: 14-3-3 beta (induced); LATS2 (disrupted); 14-3-3 epsilon (induced); YAP1 (induced) | PMID 10869435; 10958686; 16980613; 24904057; 28319066; 35780183; 38326336
- S265 phosphorylation: QKVAERRsSPLLRRK | function: activity, induced; intracellular localization | process: transcription, inhibited | note: transcription of MEF2 target genes RhoB and Klf2 | PMID 23652597; 29472387; 30661366
- S266 phosphorylation: KVAERRSsPLLRRKD | function: activity, induced; intracellular localization | process: transcription, inhibited | note: transcription of MEF2 target genes RhoB and Klf2 | PMID 23652597; 29472387; 30661366
- S298 phosphorylation: ACSSAPGsGPSSPNN | function: protein degradation; ubiquitination; intracellular localization | process: cell motility, altered | PMID 18045992; 21118993
- S302 phosphorylation: APGSGPSsPNNSSGS | function: protein degradation; ubiquitination; intracellular localization | process: cell motility, altered | PMID 21118993
- S350 phosphorylation: LPLYTSPsLPNITLG | function: molecular association, regulation | protein binding: 14-3-3 gamma (induced); ANKRA2 (disrupted) | note: a phospho-controlled switch alternating association ANKRA2 and 14-3-3 gamma | PMID 22649097
- S467 phosphorylation: RPLGRTQsAPLPQNA | function: molecular association, regulation; intracellular localization; activity, inhibited | process: cell cycle regulation; carcinogenesis, induced; apoptosis, inhibited; transcription, induced; transcription, altered | protein binding: 14-3-3 beta (induced); LATS2 (disrupted); 14-3-3 epsilon (induced); YAP1 (induced) | PMID 10869435; 10958686; 35780183; 38326336
- K559 sumoylation: AQAGVQVkQEPIESD | function: protein degradation; acetylation; ubiquitination; enzymatic activity, induced | process: apoptosis, inhibited; transcription, inhibited | PMID 12032081; 25475100
- S584 phosphorylation: EPGQRQPsEQELLFR | function: activity, induced | process: transcription, inhibited | note: transcription of MEF2 target genes RhoB and Klf2 | PMID 30661366
- S632 phosphorylation: RPLSRAQsSPASATF | function: protein stabilization; molecular association, regulation; intracellular localization; activity, inhibited | process: transcription, altered | protein binding: 14-3-3 beta (induced); 14-3-3 epsilon (induced) | PMID 10869435; 10958686; 24904057; 38326336
